Fsip1 mouse PMID:33901807
Organism: Mus musculus
Type: Gene Ontology causal activity model
Gene products: Fsip1

Activities:
1. activity of Fsip1 [mutant phenotype: PMID 33901807]
   occurs in: acrosomal vesicle [PMID 33901807]
   is causally upstream of or within vesicle budding from membrane [mutant phenotype: PMID 33901807]
2. activity of Fsip1 [mutant phenotype: PMID 33901807]
   occurs in: sperm [PMID 33901807]
   is causally upstream of or within homeostasis of number of cells within a tissue [mutant phenotype: PMID 33901807]
3. activity of Fsip1 [mutant phenotype: PMID 33901807]
   occurs in: sperm head [PMID 33901807]
   is causally upstream of or within organelle assembly [mutant phenotype: PMID 33901807]
4. activity of Fsip1 [mutant phenotype: PMID 33901807]
   occurs in: sperm [PMID 33901807]
   is causally upstream of or within cilium assembly [mutant phenotype: PMID 33901807]
5. activity of Fsip1 [mutant phenotype: PMID 33901807]
   occurs in: sperm [PMID 33901807]
   is causally upstream of or within mitochondrion organization [mutant phenotype: PMID 33901807]
6. activity of Fsip1 [mutant phenotype: PMID 33901807]
   occurs in: sperm [PMID 33901807]
   is causally upstream of or within axoneme assembly [mutant phenotype: PMID 33901807]
7. activity of Fsip1 [mutant phenotype: PMID 33901807]
   occurs in: testis [PMID 33901807]
   is causally upstream of or within vacuole organization [mutant phenotype: PMID 33901807]
8. activity of Fsip1 [mutant phenotype: PMID 33901807]
   is causally upstream of or within acrosome assembly [mutant phenotype: PMID 33901807]
9. activity of Fsip1 [mutant phenotype: PMID 33901807]
   is causally upstream of or within step 10 (cilium assembly) [mutant phenotype: PMID 33901807]
10. cilium assembly
   flagellogenesis
11. activity of Fsip1 [direct assay: PMID 33901807]
   occurs in: early spermatid [PMID 33901807]
12. activity of Fsip1 [direct assay: PMID 33901807]
   occurs in: nucleus [PMID 33901807]
13. activity of Fsip1 [direct assay: PMID 33901807]
   occurs in: sperm head [PMID 33901807]
14. activity of Fsip1 [mutant phenotype: PMID 33901807]
   is causally upstream of or within single fertilization [mutant phenotype: PMID 33901807]
15. activity of Fsip1 [mutant phenotype: PMID 33901807]
   is causally upstream of or within sperm motility [mutant phenotype: PMID 33901807]